Curated chemical-gene interactions, Comparative Toxicogenomics Database (part 3 of 3)
Organism: Rattus norvegicus

- [the compound affects lipid homeostasis] which results in decreased abundance of Triglycerides, in Serum (PMID 29545142)
- [the compound affects lipid homeostasis] which results in increased abundance of Galactosylceramides, in Lung (PMID 29545142)
- [the compound affects lipid homeostasis] which results in increased abundance of Glucosylceramides, in Lung (PMID 29545142)
- [the compound affects lipid homeostasis] which results in increased abundance of Phosphatidylcholines, in Lung (PMID 29545142)
- [the compound affects lipid homeostasis] which results in increased abundance of Phosphatidylglycerols, in Lung (PMID 29545142)
- [the compound affects lipid homeostasis] which results in increased abundance of Phosphatidylglycerols, in Liver (PMID 29545142)
- [the compound affects lipid homeostasis] which results in increased abundance of Triglycerides, in Liver (PMID 29545142)
- Dexamethasone inhibits the reaction [[the compound results in increased lipid oxidation] which results in increased abundance of Malondialdehyde], in Lung (PMID 32812458)
- Dexamethasone promotes the reaction [Losartan inhibits the reaction [[the compound results in increased lipid oxidation] which results in increased abundance of Malondialdehyde]], in Lung (PMID 32812458)
- Losartan inhibits the reaction [[the compound results in increased lipid oxidation] which results in increased abundance of Malondialdehyde], in Lung (PMID 32812458)
- Losartan promotes the reaction [Dexamethasone inhibits the reaction [[the compound results in increased lipid oxidation] which results in increased abundance of Malondialdehyde]], in Lung (PMID 32812458)
- the compound results in decreased lipid oxidation, in PC12 Cells (PMID 25891525)
- the compound results in increased lipid oxidation, in Lung (PMID 32812458, 34787501)
- [the compound results in increased lipid oxidation] which results in increased abundance of Malondialdehyde, in Lung (PMID 32812458, 34787501)
- [Streptozocin co-treated with the compound] results in increased luteinization, in Ovary (PMID 30421503)
- the compound results in increased lymphocyte chemotaxis, in Lung (PMID 27793746, 27818348)
- [lipopolysaccharide, Escherichia coli O111 B4 co-treated with the compound] results in increased lymphocyte migration, in Lung, Lymphocytes (PMID 33516805)
- the compound results in increased membrane lipid catabolic process, in Plasma (PMID 19263002)
- Vitamin E inhibits the reaction [the compound results in increased membrane lipid catabolic process], in Plasma (PMID 19263002)
- Curcumin inhibits the reaction [[Lipopolysaccharides co-treated with the compound] results in decreased mitochondrion organization], in Muscle, Skeletal (PMID 28951138)
- [Lipopolysaccharides co-treated with the compound] results in decreased mitochondrion organization, in Muscle, Skeletal (PMID 28951138)
- Eucalyptol inhibits the reaction [the compound results in increased mucus secretion], in Lung, Epithelium (PMID 29215731)
- the compound results in increased mucus secretion, in Lung, Epithelium (PMID 29215731)
- the compound results in increased necrotic cell death, in Lung, Epithelial Cells (PMID 32812458)
- rhoifolin inhibits the reaction [[the compound results in increased negative regulation of catalase activity] which results in decreased activity of CAT protein], in Lung (PMID 39001681)
- [the compound results in increased negative regulation of catalase activity] which results in decreased activity of CAT protein, in Lung (PMID 39001681)
- rhoifolin inhibits the reaction [the compound results in increased negative regulation of glutathione peroxidase activity], in Lung (PMID 39001681)
- the compound results in increased negative regulation of glutathione peroxidase activity, in Lung (PMID 39001681)
- the compound results in increased negative regulation of multicellular organism growth, in Body Regions (PMID 35112775)
- the compound results in increased negative regulation of organ growth, in Brain (PMID 27818348)
- the compound results in increased negative regulation of organ growth, in Thymus Gland (PMID 27793746, 27818348)
- the compound results in increased negative regulation of organ growth, in Uterus (PMID 27793746, 27818348)
- the compound results in increased negative regulation of organ growth, in Spleen (PMID 27793746, 27818348)
- Resveratrol inhibits the reaction [[the compound co-treated with Lipopolysaccharides] affects negative regulation of superoxide dismutase activity], in Heart (PMID 24289075)
- rhoifolin inhibits the reaction [the compound results in increased negative regulation of superoxide dismutase activity], in Lung (PMID 39001681)
- [the compound co-treated with Lipopolysaccharides] affects negative regulation of superoxide dismutase activity, in Heart (PMID 24289075)
- the compound results in increased negative regulation of superoxide dismutase activity, in Lung (PMID 39001681)
- the compound promotes the reaction [Quartz results in increased neutrophil extravasation], in Lung, Neutrophils (PMID 32976597)
- [Bleomycin co-treated with the compound] results in increased neutrophil migration, in Lung, Neutrophils (PMID 33516805)
- [lipopolysaccharide, Escherichia coli O111 B4 co-treated with the compound] results in increased neutrophil migration, in Lung, Neutrophils (PMID 33516805)
- naringin inhibits the reaction [the compound results in increased neutrophil migration], in Lung (PMID 22985397)
- the compound results in increased neutrophil migration, in Lung (PMID 22985397)
- the compound results in increased neutrophil migration, in Lung, Neutrophils (PMID 33516805)
- the compound results in increased nicotine metabolic process, in Tissues (PMID 27793746)
- [the compound results in increased nicotine metabolic process] which results in increased abundance of Nicotine metabolite, in Urine (PMID 27793746)
- Dexamethasone inhibits the reaction [[the compound affects nitric oxide metabolic process] which results in decreased abundance of Nitric Oxide], in Lung (PMID 32812458)
- Dexamethasone promotes the reaction [Losartan inhibits the reaction [[the compound affects nitric oxide metabolic process] which results in decreased abundance of Nitric Oxide]], in Lung (PMID 32812458)
- Losartan inhibits the reaction [[the compound affects nitric oxide metabolic process] which results in decreased abundance of Nitric Oxide], in Lung (PMID 32812458)
- Losartan promotes the reaction [Dexamethasone inhibits the reaction [[the compound affects nitric oxide metabolic process] which results in decreased abundance of Nitric Oxide]], in Lung (PMID 32812458)
- the compound affects nitric oxide metabolic process, in Lung (PMID 32812458)
- [the compound affects nitric oxide metabolic process] which results in decreased abundance of Nitric Oxide, in Lung (PMID 32812458)
- Curcumin inhibits the reaction [[Lipopolysaccharides co-treated with the compound] results in decreased nuclear membrane organization], in Muscle, Skeletal (PMID 28951138)
- [Lipopolysaccharides co-treated with the compound] results in decreased nuclear membrane organization, in Muscle, Skeletal (PMID 28951138)
- bisphenol A diglycidyl ether inhibits the reaction [Rosiglitazone inhibits the reaction [the compound results in decreased phagocytosis]], in Lung, Macrophages (PMID 24612634)
- Rosiglitazone inhibits the reaction [the compound results in decreased phagocytosis], in Lung, Macrophages (PMID 24612634)
- the compound results in decreased phagocytosis, in Lung, Macrophages (PMID 24612634)
- Resveratrol inhibits the reaction [[the compound co-treated with Lipopolysaccharides] affects positive regulation of apoptotic process], in Myocytes, Cardiac (PMID 24289075)
- [the compound co-treated with Lipopolysaccharides] affects positive regulation of apoptotic process, in Myocytes, Cardiac (PMID 24289075)
- the compound results in increased positive regulation of blood pressure, in Cardiovascular System (PMID 36183783)
- 3-benzyl-7-(2-benzoxazolyl)thio-1,2,3-triazolo(4,5-d)pyrimidine inhibits the reaction [the compound results in increased positive regulation of cell death], in Aorta, Thoracic, Muscle, Smooth, Vascular, Myocytes, Smooth Muscle, Cells, Cultured (PMID 27816504)
- diphenyleneiodonium inhibits the reaction [the compound results in increased positive regulation of cell death], in Aorta, Thoracic, Muscle, Smooth, Vascular, Myocytes, Smooth Muscle, Cells, Cultured (PMID 27816504)
- tempol inhibits the reaction [the compound results in increased positive regulation of cell death], in Aorta, Thoracic, Muscle, Smooth, Vascular, Myocytes, Smooth Muscle, Cells, Cultured (PMID 27816504)
- the compound results in increased positive regulation of cell death, in PC12 Cells (PMID 25891525)
- the compound results in increased positive regulation of cell death, in Neural Stem Cells, Cells, Cultured (PMID 27816694)
- the compound results in increased positive regulation of cell death, in Aorta, Thoracic, Muscle, Smooth, Vascular, Myocytes, Smooth Muscle, Cells, Cultured (PMID 27816504)
- 4-(5-benzo(1,3)dioxol-5-yl-4-pyridin-2-yl-1H-imidazol-2-yl)benzamide inhibits the reaction [the compound results in increased positive regulation of cell population proliferation], in Lung, Fibroblasts, Cells, Cultured (PMID 30572104)
- the compound results in increased positive regulation of cell population proliferation, in Lung, Fibroblasts, Cells, Cultured (PMID 30572104)
- the compound results in increased positive regulation of cell population proliferation, in Larynx, Goblet Cells (PMID 21475988)
- 4-(5-benzo(1,3)dioxol-5-yl-4-pyridin-2-yl-1H-imidazol-2-yl)benzamide inhibits the reaction [the compound results in increased positive regulation of collagen biosynthetic process], in Lung, Fibroblasts, Cells, Cultured (PMID 30572104)
- the compound results in increased positive regulation of collagen biosynthetic process, in Lung, Fibroblasts, Cells, Cultured (PMID 30572104)
- the compound results in decreased positive regulation of DNA biosynthetic process, in PC12 Cells (PMID 25891525)
- the compound results in increased positive regulation of eosinophil extravasation, in Lung (PMID 27793746, 27818348)
- [the compound co-treated with Menthol] results in decreased positive regulation of erythrocyte differentiation, in Blood (PMID 27818348)
- the compound results in decreased positive regulation of glial cell differentiation, in Neural Stem Cells, Cells, Cultured (PMID 27816694)
- Eucalyptol inhibits the reaction [the compound results in increased positive regulation of inflammatory response], in Lung (PMID 29789401)
- the compound results in increased positive regulation of inflammatory response, in Lung (PMID 29789401)
- [Sucrose co-treated with the compound] results in decreased positive regulation of insulin secretion, in Plasma (PMID 27470987)
- the compound inhibits the reaction [Sucrose results in increased positive regulation of insulin secretion], in Plasma (PMID 27470987)
- [the compound co-treated with Menthol] results in decreased positive regulation of lymphocyte differentiation, in Blood (PMID 27818348)
- the compound results in decreased positive regulation of lymphocyte differentiation, in Blood (PMID 27793746)
- Eucalyptol inhibits the reaction [the compound results in increased positive regulation of macrophage chemotaxis], in Lung (PMID 29789401)
- the compound results in increased positive regulation of macrophage chemotaxis, in Lung (PMID 27793746, 27818348, 29789401)
- the compound results in increased positive regulation of monocyte differentiation, in Blood (PMID 27818348)
- the compound results in increased positive regulation of mucus secretion, in Larynx (PMID 27916735)
- Triamcinolone Acetonide inhibits the reaction [the compound results in increased positive regulation of mucus secretion], in Larynx (PMID 27916735)
- the compound results in decreased positive regulation of multicellular organism growth, in Body Regions (PMID 27818348)
- the compound results in decreased positive regulation of neuron differentiation, in Neural Stem Cells, Cells, Cultured (PMID 27816694)
- the compound results in increased positive regulation of neutrophil differentiation, in Blood (PMID 27793746, 27818348)
- Eucalyptol inhibits the reaction [the compound results in increased positive regulation of neutrophil extravasation], in Lung (PMID 29789401)
- the compound results in increased positive regulation of neutrophil extravasation, in Lung (PMID 27793746, 27818348, 29789401)
- the compound results in increased positive regulation of organ growth, in Adrenal Glands (PMID 27793746, 27818348)
- the compound results in increased positive regulation of organ growth, in Brain (PMID 27818348)
- the compound results in increased positive regulation of organ growth, in Heart (PMID 27793746, 27818348)
- the compound results in increased positive regulation of organ growth, in Kidney (PMID 27818348)
- the compound results in increased positive regulation of organ growth, in Liver (PMID 27793746, 27818348)
- the compound results in increased positive regulation of organ growth, in Respiratory System (PMID 27793746, 27818348)
- the compound results in increased positive regulation of organ growth, in Ovary (PMID 27818348)
- the compound results in increased positive regulation of organ growth, in Testis (PMID 27818348)
- the compound results in increased positive regulation of organ growth, in Lung (PMID 35112775)
- 4-(5-benzo(1,3)dioxol-5-yl-4-pyridin-2-yl-1H-imidazol-2-yl)benzamide inhibits the reaction [the compound results in increased positive regulation of pathway-restricted SMAD protein phosphorylation], in Lung, Fibroblasts, Cells, Cultured (PMID 30572104)
- the compound results in increased positive regulation of pathway-restricted SMAD protein phosphorylation, in Lung, Fibroblasts, Cells, Cultured (PMID 30572104)
- the compound promotes the reaction [Quartz results in increased positive regulation of reactive oxygen species biosynthetic process], in Lung (PMID 32976597)
- 3-benzyl-7-(2-benzoxazolyl)thio-1,2,3-triazolo(4,5-d)pyrimidine inhibits the reaction [the compound results in increased positive regulation of superoxide anion generation], in Aorta, Thoracic, Muscle, Smooth, Vascular, Myocytes, Smooth Muscle, Cells, Cultured (PMID 27816504)
- diphenyleneiodonium inhibits the reaction [the compound results in increased positive regulation of superoxide anion generation], in Aorta, Thoracic, Muscle, Smooth, Vascular, Myocytes, Smooth Muscle, Cells, Cultured (PMID 27816504)
- NOX1 mRNA promotes the reaction [the compound results in increased positive regulation of superoxide anion generation], in Aorta, Thoracic, Muscle, Smooth, Vascular, Myocytes, Smooth Muscle, Cells, Cultured (PMID 27816504)
- tempol inhibits the reaction [the compound results in increased positive regulation of superoxide anion generation], in Aorta, Thoracic, Muscle, Smooth, Vascular, Myocytes, Smooth Muscle, Cells, Cultured (PMID 27816504)
- the compound results in increased positive regulation of superoxide anion generation, in Aorta, Thoracic, Muscle, Smooth, Vascular, Myocytes, Smooth Muscle, Cells, Cultured (PMID 27816504)
- [Sucrose co-treated with the compound] results in increased positive regulation of triglyceride biosynthetic process, in Plasma (PMID 27470987)
- Sucrose inhibits the reaction [the compound results in decreased positive regulation of triglyceride biosynthetic process], in Plasma (PMID 27470987)
- the compound results in decreased positive regulation of triglyceride biosynthetic process, in Plasma (PMID 27470987)
- Resveratrol inhibits the reaction [the compound results in increased positive regulation of vasoconstriction], in Mesenteric Arteries (PMID 36183783)
- the compound results in increased positive regulation of vasoconstriction, in Mesenteric Arteries (PMID 36183783)
- the compound results in decreased prostaglandin transport, in Alveolar Epithelial Cells, Cells, Cultured (PMID 32828905)
- [the compound results in decreased prostaglandin transport] which results in decreased uptake of Dinoprostone, in Alveolar Epithelial Cells, Cells, Cultured (PMID 32828905)
- Curcumin inhibits the reaction [[Lipopolysaccharides co-treated with the compound] results in decreased P-type calcium transporter activity], in Muscle, Skeletal, Mitochondria (PMID 28951138)
- [Lipopolysaccharides co-treated with the compound] results in decreased P-type calcium transporter activity, in Muscle, Skeletal, Mitochondria (PMID 28951138)
- Curcumin inhibits the reaction [[Lipopolysaccharides co-treated with the compound] results in decreased P-type sodium:potassium-exchanging transporter activity], in Muscle, Skeletal, Mitochondria (PMID 28951138)
- [Lipopolysaccharides co-treated with the compound] results in decreased P-type sodium:potassium-exchanging transporter activity, in Muscle, Skeletal, Mitochondria (PMID 28951138)
- the compound affects regulation of blood coagulation, common pathway, in Blood (PMID 27818348)
- Losartan inhibits the reaction [the compound results in increased regulation of blood pressure], in Cardiovascular System (PMID 20178811)
- the compound results in increased regulation of blood pressure, in Cardiovascular System (PMID 20178811)
- the compound affects regulation of respiratory system process, in Blood (PMID 27793746, 27818348)
- Resveratrol inhibits the reaction [[the compound co-treated with Lipopolysaccharides] affects response to oxidative stress], in Heart (PMID 24289075)
- [the compound co-treated with Lipopolysaccharides] affects response to oxidative stress, in Heart (PMID 24289075)
- the compound results in increased response to oxidative stress, in Plasma (PMID 19263002)
- Vitamin E inhibits the reaction [the compound results in increased response to oxidative stress], in Plasma (PMID 19263002)
- Curcumin inhibits the reaction [[Lipopolysaccharides co-treated with the compound] results in increased skeletal muscle atrophy], in Muscle, Skeletal (PMID 28951138)
- [Lipopolysaccharides co-treated with the compound] results in increased skeletal muscle atrophy, in Muscle, Skeletal (PMID 28951138)
- Curcumin inhibits the reaction [[Lipopolysaccharides co-treated with the compound] results in decreased succinate dehydrogenase activity], in Muscle, Skeletal, Mitochondria (PMID 28951138)
- [Lipopolysaccharides co-treated with the compound] results in decreased succinate dehydrogenase activity, in Muscle, Skeletal, Mitochondria (PMID 28951138)
- Dexamethasone inhibits the reaction [the compound results in decreased superoxide dismutase activity], in Lung (PMID 32812458)
- Dexamethasone promotes the reaction [Losartan inhibits the reaction [the compound results in decreased superoxide dismutase activity]], in Lung (PMID 32812458)
- Losartan inhibits the reaction [the compound results in decreased superoxide dismutase activity], in Lung (PMID 32812458)
- Losartan promotes the reaction [Dexamethasone inhibits the reaction [the compound results in decreased superoxide dismutase activity]], in Lung (PMID 32812458)
- the compound results in decreased superoxide dismutase activity, in Lung (PMID 32812458)
- the compound affects transepithelial transport, in Alveolar Epithelial Cells, Cells, Cultured (PMID 32828905)
- [the compound affects transepithelial transport] which results in decreased transport of Dinoprostone, in Alveolar Epithelial Cells, Cells, Cultured (PMID 32828905)
- [the compound affects transepithelial transport] which results in increased transport of Mannitol, in Alveolar Epithelial Cells, Cells, Cultured (PMID 32828905)
- the compound results in decreased triglyceride homeostasis, in Blood (PMID 27793746, 27818348)
- [the compound results in decreased triglyceride homeostasis] which results in decreased abundance of Triglycerides, in Blood (PMID 27793746, 27818348)
- [Streptozocin co-treated with the compound] results in increased uterine gland development, in Uterus (PMID 30421503)
- [seratrodast binds to and results in decreased activity of TBXA2R protein] inhibits the reaction [the compound results in increased vasoconstriction], in Pia Mater, Arterioles (PMID 9707209)
- the compound results in increased vasoconstriction, in Pia Mater, Arterioles (PMID 9707209)
- Glyburide inhibits the reaction [the compound results in increased vasodilation], in Pia Mater, Arterioles (PMID 9707209)
- Mecamylamine inhibits the reaction [the compound results in increased vasodilation], in Pia Mater, Arterioles (PMID 9707209)
- Propranolol inhibits the reaction [the compound results in increased vasodilation], in Pia Mater, Arterioles (PMID 9707209)
- the compound results in increased vasodilation, in Pia Mater, Arterioles (PMID 9707209)
- [the compound co-treated with Menthol] results in increased xenobiotic metabolic process, in Tissues (PMID 27818348)
- [[the compound co-treated with Menthol] results in increased xenobiotic metabolic process] which results in increased abundance of Menthol, in Plasma (PMID 27818348)
- [[the compound co-treated with Menthol] results in increased xenobiotic metabolic process] which results in increased abundance of terpin, in Plasma (PMID 27818348)
- the compound results in increased xenobiotic metabolic process, in Tissues (PMID 27793746, 27818348)
- [the compound results in increased xenobiotic metabolic process] which results in increased abundance of 4-(methylnitrosamino)-1-(3-pyridyl)-1-butan-1-ol, in Urine (PMID 27793746, 27818348)
- [the compound results in increased xenobiotic metabolic process] which results in increased abundance of Carbon Monoxide, in Blood (PMID 27793746, 27818348)
- [the compound results in increased xenobiotic metabolic process] which results in increased abundance of Cotinine, in Plasma (PMID 27818348)
- [the compound results in increased xenobiotic metabolic process] which results in increased abundance of N-acetyl-S-(2-cyanoethyl)cysteine, in Urine (PMID 27793746, 27818348)
- [the compound results in increased xenobiotic metabolic process] which results in increased abundance of Nicotine, in Plasma (PMID 27818348)
- [the compound results in increased xenobiotic metabolic process] which results in increased abundance of Nicotine metabolite, in Urine (PMID 27818348)
- [the compound results in increased xenobiotic metabolic process] which results in increased abundance of S-(3-hydroxypropyl)cysteine N-acetate, in Urine (PMID 27793746, 27818348)
- [the compound results in increased xenobiotic metabolic process] which results in increased abundance of S-phenyl-N-acetylcysteine, in Urine (PMID 27793746, 27818348)

Compound: Tobacco Smoke Pollution (MeSH D014028)
